Pathway figure: Wnt/Beta-Catenin signaling pathway and their inhibitors
Paper: Targeting cancer stem cells: a new therapy to cure cancer patients. Yapeng Hu, et al. Am J Cancer Res. 2012;2(3):340-356. PMC3365812, F1
Automatic matches of the figure's words to Homo sapiens gene names (unchecked): CDH1, LRP6, LRP5, GSK3B, APC, BCL9, MYC

Caption: The Wnt/β-Catenin signaling pathway and their inhibitors. A: In the off-state, Wnt ligands usually bind with Soluble frizzled-related proteins (SFRP) and Wnt inhibitory factor-1 (WIF-1) which prevent them from interact with frizzled (Fz) receptors. Dickkopf (Dkk) interacts with low density lipoprotein receptor-related protein 5/6 (LRP5/6) to inhibit binding of Wnt ligands. β-Catenin that is not bound with cadherin is phosphorylated by a complex formed by casein kinase 1α (CK1α), glycogen synthase kinase-3β (GSK3β), adenomatous polyposis coli (APC), and Axin, then it is identified by β-TrCP and lead to the ubiquitin-proteasome pathway. B: In the on state, Wnts bind to and activate FZD (Frizzled) and LRP (LDL-related receptor protein) receptors on target cells. Phosphorylation of β-Catenin is suppressed and β-Catenin escapes from the degradation. Free cytoplasmic β-Catenin translocates to the nucleus, forms a complex with TCF/LEF, and activates the transcription of target genes, such as cyclin D1, c-myc, c-Jun, and fibronectin. The coupounds vitamiD3, PRI-724, CWP232291 inhibit the β-Catenin that lead to the inhibition of Wnt/β-Catenin signaling pathway, and Celecoxi worked through promoting degradation of TCF.
